Oxidative phosphorylation in Escherichia coli O6:H1 (strain CFT073 / ATCC 700928 / UPEC)

Class: Energy metabolism

Member: Cytochrome bd-I ubiquinol oxidase subunit 1, gene cydA (c0811), UniProt P0ABK0, EC 7.1.1.7
  2 a ubiquinol + O2(in) + 4 H(+)(in) = 2 a ubiquinone + 2 H2O(in) + 4 H(+)(out) [RHEA:40527]
  Cofactors: heme b, heme d cis-diol
  Location: Cell inner membrane; Multi-pass membrane protein
  Function: A terminal oxidase that produces a proton motive force by the vectorial transfer of protons across the inner membrane. It is the component of the aerobic respiratory chain of E.coli that predominates when cells are grown at low aeration. Generates a proton motive force using protons and electrons from opposite sides of the membrane to generate H(2)O, transferring 1 proton/electron.
Member: Cytochrome bd-I ubiquinol oxidase subunit 2, gene cydB (c0812), UniProt P0ABK3, EC 7.1.1.7
  2 a ubiquinol + O2(in) + 4 H(+)(in) = 2 a ubiquinone + 2 H2O(in) + 4 H(+)(out) [RHEA:40527]
  Cofactors: heme b, heme d cis-diol
  Location: Cell inner membrane; Multi-pass membrane protein
